A logical model (Homo sapiens)


Species
- PSTPIP1_space_trimer:Pyrin_space_trimer_complex: symbol csa83; levels 0-1; UniProt O15553 MEFV; UniProt O43586 PSTPIP1; hgnc PSTPIP1; Ensembl ENSG00000140368; hgnc 9580; GeneID 9051; refseq NM_003978; refseq NM_000243
- TFRC:holoTF_complex_endosome: symbol csa29; levels 0-1; UniProt P02787 TF; UniProt P02786 TFRC; CHEBI:29034; hgnc TF; GeneID 7018; hgnc TFRC; hgnc 11763; Ensembl ENSG00000072274
- TFRC:TF_complex_endosome: symbol csa30; levels 0-1; UniProt P02787 TF; UniProt P02786 TFRC; hgnc TF; GeneID 7018; hgnc TFRC; hgnc 11763; Ensembl ENSG00000072274; GeneID 7037
- Caspase-1_space_Tetramer_complex: symbol csa93; levels 0-1; UniProt P29466 CASP1; GeneID 834; EC 3.4.22.36; hgnc 1499; Ensembl ENSG00000137752; hgnc CASP1; refseq NM_033292
- Nrf2/Maf_complex: symbol csa2; levels 0-1; UniProt Q16236 NFE2L2; GeneID 4780; hgnc NFE2L2; UniProt O75444 MAF; GeneID 4094; hgnc 6776; refseq NM_001031804; hgnc MAF
- NLRP3_space_oligomer:ASC_complex: symbol csa81; levels 0-1; UniProt Q9ULZ3 PYCARD; CHEBI:36080; UniProt Q96P20 NLRP3; hgnc 16400; refseq NM_004895; Ensembl ENSG00000162711; hgnc NLRP3; GeneID 114548
- CYBRD1:Heme_complex: symbol csa13; levels 0-1; fixed; UniProt Q53TN4 CYBRD1; CHEBI:30413; EC 1.-.-.-; hgnc CYBRD1; GeneID 79901; Ensembl ENSG00000071967; hgnc 20797; refseq NM_024843
- TFRC:TF_complex_cell: symbol csa31; levels 0-1; UniProt P02787 TF; UniProt P02786 TFRC; hgnc TFRC; hgnc 11763; Ensembl ENSG00000072274; GeneID 7037; refseq NM_001128148; hgnc TF
- NRF2:KEAP1_complex: symbol csa7; levels 0-1; UniProt Q16236 NFE2L2; UniProt Q14145 KEAP1; GeneID 9817; refseq NM_012289; hgnc 23177; Ensembl ENSG00000079999; hgnc KEAP1; GeneID 4780
- ALAD:Zn2+_complex: symbol csa14; levels 0-1; fixed; CHEBI:29105; UniProt P13716 ALAD; refseq NM_001003945; EC 4.2.1.24; Ensembl ENSG00000148218; hgnc 395; GeneID 210; hgnc ALAD
- BLVRA:Zn2+_complex: symbol csa21; levels 0-1; CHEBI:29805; UniProt P53004 BLVRA; GeneID 644; EC 1.3.1.24; hgnc BLVRA; refseq NM_000712; Ensembl ENSG00000106605; hgnc 1062
- PPO:FAD_complex: symbol csa17; levels 0-1; fixed; UniProt P50336 PPOX; CHEBI:16238
- BACH1/Maf_complex: symbol csa4; levels 0-1; UniProt O75444 MAF; GeneID 4094; hgnc 6776; refseq NM_001031804; hgnc MAF; Ensembl ENSG00000178573; hgnc BACH1; hgnc 935
- SUGT1:HSP90AB1_complex: symbol csa73; levels 0-1; UniProt P08238 HSP90AB1; UniProt Q9Y2Z0 SUGT1; GeneID 3326; hgnc 5258; refseq NM_007355; Ensembl ENSG00000096384; hgnc HSP90AB1; hgnc 16987
- Ferritin_complex: symbol csa11; levels 0-1; UniProt P02794 FTH1; Ensembl ENSG00000167996; EC 1.16.3.1; refseq NM_002032; hgnc 3976; hgnc FTH1; GeneID 2495; GeneID 2512
- Thioredoxin:TXNIP_complex: symbol csa69; levels 0-1; UniProt P10599 TXN; UniProt Q9H3M7 TXNIP; hgnc 16952; GeneID 10628; Ensembl ENSG00000265972; refseq NM_006472; hgnc TXNIP; GeneID 7295
- Neddylated_space_CUL3:RBX1_complex: symbol csa6; levels 0-1; UniProt P62877 RBX1; UniProt Q13618 CUL3; UniProt Q15843 NEDD8; hgnc CUL3; Ensembl ENSG00000036257; hgnc 2553; GeneID 8452; refseq NM_001257197
- CASP1(120-197):CASP1(317-404)_complex: symbol csa94; levels 0-1; UniProt P29466 CASP1; GeneID 834; EC 3.4.22.36; hgnc 1499; Ensembl ENSG00000137752; hgnc CASP1; refseq NM_033292
- HMBS:DIPY_complex: symbol csa15; levels 0-1; fixed; UniProt P08397 HMBS; CHEBI:36319; hgnc 4982; EC 2.5.1.61; hgnc HMBS; refseq NM_000190; Ensembl ENSG00000256269; GeneID 3145
- Ubiquitin_space_Ligase_space_Complex_complex_cell: symbol csa32; levels 0-1; UniProt P62877 RBX1; UniProt Q16236 NFE2L2; UniProt Q13618 CUL3; UniProt Q14145 KEAP1; UniProt P0CG48 UBC; UniProt Q15843 NEDD8; InterPro IPR000608; hgnc CUL3
- TFRC:holoTF_complex_cell: symbol csa27; levels 0-1; UniProt P02787 TF; UniProt P02786 TFRC; CHEBI:29034; hgnc TF; GeneID 7018; hgnc TFRC; hgnc 11763; Ensembl ENSG00000072274
- Pyrin_space_trimer_complex: symbol csa85; levels 0-1; fixed; UniProt O15553 MEFV; refseq NM_000243; hgnc 6998; hgnc MEFV; GeneID 4210; Ensembl ENSG00000103313
- NLRP3_space_oligomer:ASC:Caspase1_complex: symbol csa78; levels 0-1; UniProt P29466 CASP1; UniProt Q9ULZ3 PYCARD; UniProt Q96P20 NLRP3; hgnc 16400; refseq NM_004895; Ensembl ENSG00000162711; hgnc NLRP3; GeneID 114548
- TXNIP:NLRP3_complex: symbol csa74; levels 0-1; UniProt Q96P20 NLRP3; UniProt Q9H3M7 TXNIP; hgnc 16400; refseq NM_004895; Ensembl ENSG00000162711; hgnc NLRP3; GeneID 114548; hgnc 16952
- Nf-KB_space_Complex_complex: symbol csa101; levels 0-1; fixed; UniProt Q00653 NFKB2; UniProt P19838 NFKB1; UniProt Q04206 RELA; hgnc 7795; refseq NM_001077494; hgnc NFKB2; GeneID 4791; Ensembl ENSG00000077150
- ALB/BIL_complex: symbol csa3; levels 0-1; UniProt P02768 ALB; CHEBI:16990; GeneID 213; Ensembl ENSG00000163631; hgnc 399; hgnc ALB; refseq NM_000477
- CUL3:RBX1_complex: symbol csa19; levels 0-1; fixed; UniProt P62877 RBX1; UniProt Q13618 CUL3; EC 2.3.2.27; refseq NM_014248; EC 2.3.2.32; hgnc 9928; hgnc RBX1; GeneID 9978
- holoTF_complex: symbol csa23; levels 0-1; UniProt P02787 TF; CHEBI:29034; hgnc TF; GeneID 7018
- Ubiquitin_space_Ligase_space_Complex_complex_cell: symbol csa10; levels 0-1; UniProt P62877 RBX1; UniProt Q16236 NFE2L2; UniProt Q13618 CUL3; UniProt Q14145 KEAP1; UniProt P0CG48 UBC; UniProt Q15843 NEDD8; InterPro IPR000608; GeneID 9817
- ALAS1:ALAS2_complex: symbol csa5; levels 0-1; fixed; UniProt P22557 ALAS2; UniProt P13196 ALAS1; hgnc ALAS2; EC 2.3.1.37; Ensembl ENSG00000158578; refseq NM_000032; GeneID 212; hgnc 397
- Ubiquitin_space_Ligase_space_Complex_complex_cell: symbol csa8; levels 0-1; UniProt P62877 RBX1; UniProt Q16236 NFE2L2; UniProt Q13618 CUL3; UniProt Q14145 KEAP1; UniProt Q15843 NEDD8; InterPro IPR000608; hgnc CUL3; Ensembl ENSG00000036257
- SLC40A1:HEPH:Cu2+_complex: symbol csa22; levels 0-1; fixed; UniProt Q9NP59 SLC40A1; CHEBI:28694; UniProt Q9BQS7 HEPH; GeneID 30061; refseq NM_014585; hgnc 10909; Ensembl ENSG00000138449; hgnc SLC40A1
- NLRP3:SUGT1:HSP90_complex: symbol csa72; levels 0-1; UniProt Q96P20 NLRP3; UniProt P08238 HSP90AB1; UniProt Q9Y2Z0 SUGT1; hgnc 16987; GeneID 10910; Ensembl ENSG00000165416; refseq NM_001130912; hgnc SUGT1
- Ubiquitin_space_Ligase_space_Complex_complex_cell: symbol csa20; levels 0-1; UniProt P62877 RBX1; UniProt Q16236 NFE2L2; UniProt Q13618 CUL3; UniProt Q14145 KEAP1; UniProt Q15843 NEDD8; GeneID 9817; refseq NM_012289; hgnc 23177
- SLC40A1:CP:Cu2+_complex: symbol csa12; levels 0-1; UniProt Q9NP59 SLC40A1; CHEBI:29036; UniProt P00450 CP; hgnc 2295; Ensembl ENSG00000047457; EC 1.16.3.1; hgnc CP; refseq NM_000096
- Pyrin_space_trimer:ASC_complex: symbol csa88; levels 0-1; UniProt Q9ULZ3 PYCARD; UniProt O15553 MEFV; GeneID 29108; hgnc PYCARD; refseq NM_000243; hgnc 6998; hgnc MEFV; GeneID 4210
- NH4+_ion: symbol sa107; levels 0-1; CHEBI:28938
- DAMPs_phenotype: symbol sa527; levels 0-1; fixed; GO:0002221
- NLRP3_space_Elicitor_space_Proteins: symbol sa495; levels 0-1; fixed; hgnc 16400; UniProt Q96P20 NLRP3; Ensembl ENSG00000162711; GeneID 351; refseq NM_004895; UniProt P05067 APP; hgnc APP; UniProt P09616 hly
- CASP1_cell: symbol sa384; levels 0-1; GeneID 834; EC 3.4.22.36; hgnc 1499; Ensembl ENSG00000137752; UniProt P29466 CASP1; hgnc CASP1; refseq NM_033292
- NCOA4: symbol sa141; levels 0-1; fixed; GeneID 8031; refseq NM_005437; UniProt Q13772 NCOA4; Ensembl ENSG00000266412; hgnc 7671; hgnc NCOA4
- O2_simple_molecule_default_compartment: symbol sa213; levels 0-1; fixed; CHEBI:15379
- CASP1_cell: symbol sa385; levels 0-1; GeneID 834; EC 3.4.22.36; hgnc 1499; Ensembl ENSG00000137752; UniProt P29466 CASP1; hgnc CASP1; refseq NM_033292
- COPRO3_simple_molecule_cell: symbol sa113; levels 0-1; CHEBI:15439
- KEAP1: symbol sa78; levels 0-1; fixed; GeneID 9817; refseq NM_012289; UniProt Q14145 KEAP1; hgnc 23177; Ensembl ENSG00000079999; hgnc KEAP1
- IL-1B_cell: symbol sa464; levels 0-1; hgnc IL1B; UniProt P01584 IL1B; GeneID 3553
- NLRP3_space_Elicitor_space_Small_space_Molecules_simple_molecule: symbol sa494; levels 0-1; fixed; CHEBI:46661; CHEBI:30563; CHEBI:16336
- H2O_simple_molecule_cell: symbol sa106; levels 0-1; CHEBI:15377
- PSTPIP1: symbol sa377; levels 0-1; fixed; hgnc PSTPIP1; Ensembl ENSG00000140368; hgnc 9580; GeneID 9051; refseq NM_003978; UniProt O43586 PSTPIP1
- PBG_simple_molecule: symbol sa101; levels 0-1; CHEBI:58126
- Fe2+_ion_default_compartment: symbol sa162; levels 0-1; CHEBI:29033
- CO_simple_molecule: symbol sa31; levels 0-1; CHEBI:17245
- proIL-1B_cell: symbol sa462; levels 0-1; fixed; hgnc IL1B; UniProt P01584 IL1B; GeneID 3553
- SARS_space_E: symbol sa471; levels 0-1; fixed; UniProt P59637 E; GeneID 1489671; hgnc E
- Heme_simple_molecule_mitochondrial_space_matrix: symbol sa23; levels 0-1; CHEBI:30413
- e-_ion_default_compartment: symbol sa195; levels 0-1; fixed; CHEBI:10545
- ADP_simple_molecule: symbol sa204; levels 0-1; CHEBI:456216
- PPGEN9_simple_molecule: symbol sa116; levels 0-1; CHEBI:15435
- Heme_simple_molecule_cell: symbol sa21; levels 0-1; CHEBI:30413
- HMOX1_cell_active: symbol sa168; levels 0-1; Ensembl ENSG00000100292; hgnc 5013; hgnc HMOX1; refseq NM_002133; UniProt P09601 HMOX1; GeneID 3162; EC 1.14.14.18
- FTH1_rna: symbol sa144; levels 0-1; Ensembl ENSG00000167996; refseq NM_002032; hgnc 3976; UniProt P02794 FTH1; hgnc FTH1; GeneID 2495
- SARS_space_Orf3a: symbol sa469; levels 0-1; fixed; UniProt P59632; GeneID 1489669
- Fe2+_ion_mitochondrial_space_matrix: symbol sa55; levels 0-1; fixed; CHEBI:29033
- ORF3a: symbol sa169; levels 0-1; fixed; UniProt P0DTC3; GeneID 43740569
- NLRP3_rna: symbol sa367; levels 0-1; hgnc 16400; refseq NM_004895; UniProt Q96P20 NLRP3; Ensembl ENSG00000162711; hgnc NLRP3; GeneID 114548
- dALA_simple_molecule_mitochondrial_space_matrix: symbol sa69; levels 0-1; CHEBI:356416
- CO2_simple_molecule_mitochondrial_space_matrix: symbol sa70; levels 0-1; CHEBI:16526
- NADP+_simple_molecule: symbol sa27; levels 0-1; CHEBI:18009
- TXN_cell: symbol sa364; levels 0-1; fixed; GeneID 7295; UniProt P10599 TXN; hgnc 12435; Ensembl ENSG00000136810; refseq NM_001244938; hgnc TXN
- Fe2+_ion_endosome: symbol sa238; levels 0-1; CHEBI:29033
- HMBL_simple_molecule: symbol sa105; levels 0-1; CHEBI:57845
- CTSG: symbol sa381; levels 0-1; fixed; UniProt P08311 CTSG; GeneID 1511; EC 3.4.21.20; hgnc 2532; hgnc CTSG; refseq NM_001911; Ensembl ENSG00000100448
- CO2_simple_molecule_mitochondrion: symbol sa122; levels 0-1; CHEBI:16526
- Pi_simple_molecule: symbol sa205; levels 0-1; CHEBI:18367
- TFRC: symbol sa217; levels 0-1; hgnc TFRC; UniProt P02786 TFRC; hgnc 11763; Ensembl ENSG00000072274; GeneID 7037; refseq NM_001128148
- BLVRB: symbol sa36; levels 0-1; hgnc 1063; UniProt P30043 BLVRB; EC 1.5.1.30; hgnc BLVRB; EC 1.3.1.24; GeneID 645; refseq NM_000713; Ensembl ENSG00000090013
- MCOLN1: symbol sa241; levels 0-1; fixed; UniProt Q9GZU1 MCOLN1; hgnc 13356; refseq NM_020533; GeneID 57192; hgnc MCOLN1; Ensembl ENSG00000090674
- UROS: symbol sa112; levels 0-1; fixed; refseq NM_000375; hgnc UROS; Ensembl ENSG00000188690; GeneID 7390; UniProt P10746 UROS; hgnc 12592; EC 4.2.1.75
- CK2: symbol sa526; levels 0-1; fixed
- Reactive_space_Oxygen_space_Species_simple_molecule: symbol sa524; levels 0-1; CHEBI:26523
- BLVRB_rna: symbol sa151; levels 0-1; hgnc 1063; UniProt P30043 BLVRB; hgnc BLVRB; GeneID 645; refseq NM_000713; Ensembl ENSG00000090013
- Fe3+_ion_endosome: symbol sa229; levels 0-1; CHEBI:29034
- MAF: symbol sa5; levels 0-1; fixed; UniProt O75444 MAF; GeneID 4094; hgnc 6776; refseq NM_001031804; hgnc MAF; Ensembl ENSG00000178573
- O2_simple_molecule_mitochondrion: symbol sa124; levels 0-1; fixed; CHEBI:15379
- proIL-1B_cell: symbol sa460; levels 0-1; hgnc IL1B; UniProt P01584 IL1B; GeneID 3553
- COPRO3_simple_molecule_mitochondrion: symbol sa115; levels 0-1; CHEBI:15439
- H+_ion_mitochondrial_space_matrix: symbol sa57; levels 0-1; CHEBI:15378
- Bilirubin_simple_molecule_cell: symbol sa32; levels 0-1; CHEBI:16990
- TXNIP: symbol sa363; levels 0-1; hgnc 16952; GeneID 10628; Ensembl ENSG00000265972; UniProt Q9H3M7 TXNIP; refseq NM_006472; hgnc TXNIP
- STEAP3: symbol sa243; levels 0-1; fixed; refseq NM_018234; UniProt Q658P3 STEAP3; Ensembl ENSG00000115107; EC 1.16.1.-; hgnc STEAP3; GeneID 55240; hgnc 24592
- Poly-unsaturated_space_fatty_space_acid_simple_molecule: symbol sa128; levels 0-1; fixed; CHEBI:26208
- PRIN9_simple_molecule_mitochondrion: symbol sa117; levels 0-1; CHEBI:15430
- Panhematin_drug: symbol sa20; levels 0-1; fixed; CHEBI:50385
- GPX4: symbol sa167; levels 0-1; fixed; Ensembl ENSG00000167468; GeneID 2879; hgnc 4556; hgnc GPX4; refseq NM_002085; UniProt P36969 GPX4; EC 1.11.1.12
- ORF9c: symbol sa171; levels 0-1; fixed
- HMOX1_cell: symbol sa29; levels 0-1; Ensembl ENSG00000100292; hgnc 5013; hgnc HMOX1; refseq NM_002133; UniProt P09601 HMOX1; GeneID 3162; EC 1.14.14.18
- H2O2_simple_molecule: symbol sa125; levels 0-1; CHEBI:16240
- ASC: symbol sa375; levels 0-1; fixed; GeneID 29108; hgnc PYCARD; UniProt Q9ULZ3 PYCARD
- Fe(3+)O(OH)_simple_molecule: symbol sa152; levels 0-1; CHEBI:78619
- TXN_cell: symbol sa366; levels 0-1; GeneID 7295; UniProt P10599 TXN; hgnc 12435; Ensembl ENSG00000136810; refseq NM_001244938; hgnc TXN
- Heme_simple_molecule_default_compartment: symbol sa197; levels 0-1; CHEBI:30413
- H2O_simple_molecule_default_compartment: symbol sa158; levels 0-1; CHEBI:15377
- ATP_simple_molecule: symbol sa203; levels 0-1; fixed; CHEBI:30616
- E2_ubiquitinated: symbol sa89; levels 0-1; fixed; InterPro IPR000608
- UROD: symbol sa114; levels 0-1; fixed; UniProt P06132 UROD; refseq NM_000374; Ensembl ENSG00000126088; hgnc UROD; GeneID 7389; EC 4.1.1.37; hgnc 12591
- Pb2+_ion: symbol sa56; levels 0-1; fixed; CHEBI:27889
- CoA-SH_simple_molecule: symbol sa71; levels 0-1; CHEBI:15346
- Ferroptosis_phenotype: symbol sa127; levels 0-1; GO:0097707
- NRF2_phosphorylated_cell: symbol sa3; levels 0-1; UniProt Q16236 NFE2L2; GeneID 4780; hgnc NFE2L2
- NADPH_simple_molecule: symbol sa33; levels 0-1; fixed; CHEBI:16474
- Fe2+_ion_cell: symbol sa240; levels 0-1; CHEBI:29033
- SLC40A1_rna: symbol sa140; levels 0-1; GeneID 30061; UniProt Q9NP59 SLC40A1; refseq NM_014585; hgnc 10909; Ensembl ENSG00000138449; hgnc SLC40A1
- Fe3+_ion_default_compartment: symbol sa138; levels 0-1; CHEBI:29034
- FECH: symbol sa53; levels 0-1; Ensembl ENSG00000066926; EC 4.99.1.1; refseq NM_000140; UniProt P22830 FECH; hgnc FECH; hgnc 3647; GeneID 2235
- FLVCR1-1: symbol sa196; levels 0-1; fixed; hgnc FLVCR1; UniProt Q9Y5Y0 FLVCR1; GeneID 28982
- proIL-18_cell: symbol sa463; levels 0-1; fixed; GeneID 3606; UniProt Q14116 IL18; hgnc IL18
- O2_simple_molecule_cell: symbol sa24; levels 0-1; fixed; CHEBI:15379
- NRF2_empty: symbol sa6; levels 0-1; fixed; UniProt Q16236 NFE2L2; GeneID 4780; hgnc NFE2L2
- CPOX: symbol sa118; levels 0-1; fixed; Ensembl ENSG00000080819; hgnc 2321; refseq NM_000097; hgnc CPOX; EC 1.3.3.3; GeneID 1371; UniProt P36551 CPOX
- SLC11A2: symbol sa164; levels 0-1; fixed; Ensembl ENSG00000110911; hgnc SLC11A2; refseq NM_000617; UniProt P49281 SLC11A2; hgnc 10908; GeneID 4891
- NLRP3_cell: symbol sa525; levels 0-1; UniProt Q96P20 NLRP3; hgnc 16400; refseq NM_004895; Ensembl ENSG00000162711; hgnc NLRP3; GeneID 114548
- NRF2_ubiquitinated: symbol sa249; levels 0-1; UniProt Q16236 NFE2L2; GeneID 4780; hgnc NFE2L2
- SUCC-CoA_simple_molecule: symbol sa65; levels 0-1; fixed; CHEBI:57292
- IL-18_cell: symbol sa465; levels 0-1; GeneID 3606; UniProt Q14116 IL18; hgnc IL18
- CASP1_cell: symbol sa382; levels 0-1; GeneID 834; EC 3.4.22.36; hgnc 1499; Ensembl ENSG00000137752; UniProt P29466 CASP1; hgnc CASP1; refseq NM_033292
- BACH1: symbol sa44; levels 0-1; hgnc BACH1; hgnc 935; refseq NM_206866; UniProt O14867 BACH1; GeneID 571; Ensembl ENSG00000156273
- CAND1: symbol sa189; levels 0-1; fixed; hgnc CAND1; UniProt Q86VP6 CAND1; refseq NM_018448; GeneID 55832; hgnc 30688; Ensembl ENSG00000111530
- miRNA-155_rna: symbol sa48; levels 0-1; fixed; GeneID 406947
- PRIN9_simple_molecule_mitochondrial_space_matrix: symbol sa54; levels 0-1; CHEBI:15430
- PAMPs_phenotype: symbol sa528; levels 0-1; fixed; GO:0002221
- ABCC1: symbol sa39; levels 0-1; UniProt P02768 ALB; hgnc ABCC1; Ensembl ENSG00000103222; GeneID 213; GeneID 4363; UniProt P33527 ABCC1; EC 7.6.2.2; EC 7.6.2.3
- URO3_simple_molecule: symbol sa111; levels 0-1; CHEBI:15437
- H+_ion_cell: symbol sa137; levels 0-1; CHEBI:15378
- FLVCR1-2: symbol sa30; levels 0-1; fixed; hgnc FLVCR1; UniProt Q9Y5Y0 FLVCR1; GeneID 28982
- BLVRA_rna: symbol sa150; levels 0-1; GeneID 644; hgnc BLVRA; refseq NM_000712; UniProt P53004 BLVRA; Ensembl ENSG00000106605; hgnc 1062
- Bilirubin_simple_molecule_default_compartment: symbol sa38; levels 0-1; CHEBI:16990
- H+_ion_default_compartment: symbol sa157; levels 0-1; fixed; CHEBI:15378
- Biliverdin_simple_molecule: symbol sa22; levels 0-1; CHEBI:17033
- dALA_simple_molecule_cell: symbol sa72; levels 0-1; CHEBI:356416
- NLRP3_cell_active: symbol sa468; levels 0-1; UniProt Q96P20 NLRP3; hgnc 16400; refseq NM_004895; Ensembl ENSG00000162711; hgnc NLRP3; GeneID 114548
- ALB: symbol sa40; levels 0-1; fixed; UniProt P02768 ALB; GeneID 213; Ensembl ENSG00000163631; hgnc 399; hgnc ALB; refseq NM_000477
- IL-18_default_compartment: symbol sa467; levels 0-1; GeneID 3606; UniProt Q14116 IL18; hgnc IL18
- e-_ion_endosome: symbol sa242; levels 0-1; fixed; CHEBI:10545
- proIL-18_cell: symbol sa461; levels 0-1; GeneID 3606; UniProt Q14116 IL18; hgnc IL18
- Transferrin: symbol sa214; levels 0-1; UniProt P02787 TF; hgnc TF; GeneID 7018
- NRF2_phosphorylated_nucleus: symbol sa43; levels 0-1; UniProt Q16236 NFE2L2; GeneID 4780; hgnc NFE2L2
- FTL_rna: symbol sa145; levels 0-1; GeneID 2512; hgnc FTL; refseq NM_000146; Ensembl ENSG00000087086; UniProt P02792 FTL; hgnc 3999
- Lipid_space_Peroxide_simple_molecule: symbol sa130; levels 0-1; CHEBI:61051
- PKC: symbol sa190; levels 0-1; fixed; UniProt PKC; InterPro IPR012233
- HMOX1_rna: symbol sa50; levels 0-1; Ensembl ENSG00000100292; hgnc 5013; hgnc HMOX1; refseq NM_002133; GeneID 3162; UniProt P09601 HMOX1
- ABCG2: symbol sa198; levels 0-1; fixed; Ensembl ENSG00000118777; UniProt Q9UNQ0 ABCG2; hgnc ABCG2; hgnc 74; GeneID 9429; refseq NM_004827; EC 7.6.2.2
- CASP1_cell: symbol sa376; levels 0-1; fixed; GeneID 834; EC 3.4.22.36; hgnc 1499; Ensembl ENSG00000137752; UniProt P29466 CASP1; hgnc CASP1; refseq NM_033292
- Dimethly_space_fumarate_drug: symbol sa126; levels 0-1; fixed; CHEBI:76004
- IL-1B_default_compartment: symbol sa466; levels 0-1; hgnc IL1B; UniProt P01584 IL1B; GeneID 3553
- Gly_simple_molecule: symbol sa68; levels 0-1; fixed; CHEBI:57305
- CASP1_cell: symbol sa383; levels 0-1; GeneID 834; EC 3.4.22.36; hgnc 1499; Ensembl ENSG00000137752; UniProt P29466 CASP1; hgnc CASP1; refseq NM_033292
- Lipid_space_alcohol_simple_molecule: symbol sa166; levels 0-1; CHEBI:24026
- FECH_rna: symbol sa147; levels 0-1; Ensembl ENSG00000066926; refseq NM_000140; hgnc FECH; UniProt P22830 FECH; hgnc 3647; GeneID 2235

Logical rules
- PSTPIP1_space_trimer:Pyrin_space_trimer_complex: level 1 if csa85 = 1 and sa377 = 1; otherwise 0
   inputs: Pyrin_space_trimer_complex (activates), PSTPIP1 (activates)
   Reactome ID: R-HSA-879221.2
- TFRC:holoTF_complex_endosome: level 1 if csa27 = 1; otherwise 0
   inputs: TFRC:holoTF_complex_cell (activates)
   Reactome ID: R-HSA-917807.2
- TFRC:TF_complex_endosome: level 1 if csa29 = 1; otherwise 0
   inputs: TFRC:holoTF_complex_endosome (activates)
   Reactome ID: R-HSA-917835.1
- Caspase-1_space_Tetramer_complex: level 1 if csa94 = 1; otherwise 0
   inputs: CASP1(120-197):CASP1(317-404)_complex (activates)
   Reactome ID: R-HSA-448702.2
- Nrf2/Maf_complex: level 1 if sa43 = 1 and sa5 = 1; otherwise 0
   inputs: NRF2_phosphorylated_nucleus (activates), MAF (activates)
   PMID 29717933, PMID 31827672
- NLRP3_space_oligomer:ASC_complex: level 1 if csa78 = 1 and sa381 = 1 or sa468 = 1 and sa375 = 1; otherwise 0
   inputs: NLRP3_space_oligomer:ASC:Caspase1_complex (activates), CTSG (activates), NLRP3_cell_active (activates), ASC (activates)
   Reactome ID: R-HSA-448678.3 Reactome ID: R-HSA-844610.2
- TFRC:TF_complex_cell: level 1 if csa30 = 1; otherwise 0
   inputs: TFRC:TF_complex_endosome (activates)
   Reactome ID: R-HSA-917814.1
- NRF2:KEAP1_complex: level 1 if sa6 = 1 and sa78 = 1 and sa126 = 0; otherwise 0
   inputs: NRF2_empty (activates), KEAP1 (activates), Dimethly_space_fumarate_drug (inhibits)
   PMID 15572695, PMID 15282312, PMID 32132672, PMID 31692987, PMID 20486766

This is 952 (SBML model, repository marinaEM/Hipathia_IFN1_Renin-Angiotensin_analysis).

Organism: Homo sapiens (part 1 of 2)